Curated chemical-gene interactions, Comparative Toxicogenomics Database
Organism: organism not stated

The compound results in decreased activity of protein:
- MAOA (PMID 29844252)

Compound: geranyl acetate (MeSH C432872)
